The early phase transcriptome of bovine monocyte-derived macrophages infected with Staphylococcus aureus in vitro.
The early phase transcriptome of bovine monocyte-derived macrophages infected with Staphylococcus aureus in vitro. Anna Monika Lewandowska-Sabat, et al. BMC Genomics. 2013;14:891-891. PMC3878444, F2

Functional network over-represented in a list of differentially expressed genes on the microarray involving nuclear factor kappa B (NFKB) complex and associated molecules with a network score of 31, as identified by Ingenuity Pathway Analysis (IPA). Red denotes molecules that were up-regulated and green denotes molecules down-regulated in response to 6 hours infection with live Staphylococcus aureus in bovine macrophages.

Automatic matches of the figure's words to Homo sapiens gene names (unchecked): ZMYND11, SDC4, TNIP3, ERC1, SLAMF1, IRAK3, TRIM6, CFB, PPIF, PIM3, CLEC7A, JUNB, JUN, GLRX, PRDX1, ENPP1, TXNRD1, WTAP, SLC11A2
